Transcription factor: Ddx58 (RNA sensor RIG-I)
Species: Mus musculus
Database: TRRUST v2
Content: regulatory links found by sentence-based text mining and checked by hand

Activated targets (1):
- Ifnb1 (interferon beta 1, fibroblast): PMID 19108859
